Regulon: ArgR regulon
Organism: Mycobacterium flavescens PYR-GCK
Source: RegPrecise 3
Regulator type: Transcription factor
Regulation mode: repressor (activator)
Size: 8 genes in 1 operons
Method: comparative genomics reconstruction; positions are relative to the first gene's start codon
Biological process: Arginine biosynthesis
Effector: Arginine
Regulator family: ArgR
Regulator locus tag: Mflv_3525
Regulog: ArgR - Mycobacteriaceae

Regulated operons:
Operon argC-argJ-argB-argD-argF-argR-argG-argH
  Site: TTTGCATCTCTATGCATA at -21 (score 5.3)
  argC (Mflv_3530): N-acetyl-gamma-glutamyl-phosphate reductase (EC 1.2.1.38)
  argJ (Mflv_3529): Glutamate N-acetyltransferase (EC 2.3.1.35) / N-acetylglutamate synthase (EC 2.3.1.1)
  argB (Mflv_3528): Acetylglutamate kinase (EC 2.7.2.8)
  argD (Mflv_3527): Acetylornithine aminotransferase (EC 2.6.1.11)
  argF (Mflv_3526): Ornithine carbamoyltransferase (EC 2.1.3.3)
  argR (Mflv_3525): Arginine metabolism transcriptional regulator ArgR, ArgR family
  argG (Mflv_3524): Argininosuccinate synthase (EC 6.3.4.5)
  argH (Mflv_3523): Argininosuccinate lyase (EC 4.3.2.1)
